ER (endoplasmic reticulum)
Signalling relations curated in SPIKE. Organism: Homo sapiens.

Interacts with: RAB32 [PMID 19593531]; hVps34 Complex I [PMID 19270696, 20639694, 20713597]; ATG14 [PMID 19270696, 20639694, 20713597]; Omegasome [PMID 18725538, 19898463]; ULK1 [PMID 20639694]